Organism: Homo sapiens

Steps (the source gives no order):

Reaction 1: VRAC heteromer transports I-, Cl- from cytosol to extracellular region
Equation: I-, Cl- [cytosol] -> I-, Cl- [extracellular region]
Catalyst: VRAC heteromer [plasma membrane], volume-sensitive anion channel activity
Maintaining a constant cell volume in response to extracellular or intracellular osmotic changes is critical for cellular homeostasis. The volume-regulated anion channel (VRAC), localised on the plasma membrane, plays a key role in this process. VRAC is proposed to be a heterohexamer composed of an essential subunit, the volume-regulated anion channel subunit LRRC8A (SWELL1) (Qiu et al. 2014, Voss et al. 2014) and any one of four other LRRC8s; LRRC8B, LRRC8C, LRRC8D and LRRC8E (Syeda et al. 2016, Mongin 2016). The resulting diverse hexameric channels that can form are thought to produce diverse physiological roles for VRAC (Jentsch et al. 2016). VRAC mediates the so-called swelling-induced Cl- current (ICl, swell) which is primarily carried by Cl- but can also be other ions and small organic osmolytes. Indeed, VRAC has highest affinity for I- followed by Cl-. It counters cell swelling by causing a regulatory volume decrease (RVD) through ion and osmolyte efflux followed by release of osmotically-obligated water.
Where:
  I-, Cl- = any of Cl-, I-
  I- = iodide
  VRAC heteromer = any of LRRC8A:LRRC8B, LRRC8A:LRRC8C, LRRC8A:LRRC8D, LRRC8A:LRRC8E
  LRRC8A:LRRC8B = complex of LRRC8A, LRRC8B
  LRRC8A:LRRC8C = complex of LRRC8C, LRRC8A
  LRRC8A:LRRC8D = complex of LRRC8D, LRRC8A
  LRRC8A:LRRC8E = complex of LRRC8A, LRRC8E
PMID: 24790029, 26635246, 24725410, 26824658, 26620797

Reaction 2: MMGT1 transports Mg2+ from cytosol to Golgi lumen
Equation: Mg2+ [cytosol] -> Mg2+ [Golgi lumen]
Catalyst: MMGT1 [Golgi membrane], magnesium ion transmembrane transporter activity
Magnesium (Mg2+) is required for the catalytic activity of numerous metalloenzymes within a variety of subcellular organelles. Membrane magnesium transporter 1 (MMGT1) mediates the uptake of Mg2+ across the Golgi membrane. The human MMGT1 function is inferred from mouse experiments using the orthologous Mmgt1 and 2 (Goytain & Quamme 2008). MMGT1 is also found on the ER membrane as a component of the ER membrane protein complex (EMC) which functions to degrade incorrectly folded or assembled proteins by a ubiquitin- and proteasome-dependent process known as ER-associated degradation (ERAD). MMGT1 is not implicated in this function of protein quality control (Christianson et al. 2011).
PMID: 18057121, 22119785

Reaction 3: MRS2 transports Mg2+ from cytosol to mitochondrial matrix
Equation: Mg2+ [cytosol] -> Mg2+ [mitochondrial matrix]
Catalyst: MRS2 [mitochondrial inner membrane], magnesium ion transmembrane transporter activity
Magnesium (Mg2+) is required for the catalytic activity of numerous metalloenzymes within a variety of subcellular organelles. Magnesium transporter MRS2 homolog, mitochondrial (MRS2) mediates the influx of Mg2+ into the mitochondrial matrix (Zsurka et al. 2001). MRS2 is located on the inner mitochondrial membrane and its expression in yeast with a Mrs2-1 knock-out mutant partly restores mitochondrial magnesium concentrations that are otherwise much reduced (Zsurka et al. 2001).
PMID: 11401429

Reaction 4: PQLC2 transports L-Arg,L-His,L-Lys from lysosomal lumen to cytosol
Equation: L-Arg,L-His,L-Lys [lysosomal lumen] -> L-Arg,L-His,L-Lys [cytosol]
Catalyst: PQLC2 (SLC66A1) [lysosomal membrane], basic amino acid transmembrane transporter activity
Lysosomal amino acid transporter 1 homolog (PQLC2) is a lysosomal membrane-associated protein that mediates the efflux of the cationic amino acids L-Arg, L-His and L-Lys from the lysosomal lumen to the cytosol, contributing to their homeostasis in cells. PQLC2 belongs to a family of heptahelical membrane proteins, together with the founding member cystinosin, the lysosomal cystine exporter defective in cystinosis. The family are characterised by a duplicated motif termed the PQ loop (Jezegou et al. 2012).
Where:
  L-Arg,L-His,L-Lys = any of L-Arg, L-His, L-Lys
  L-Arg = L-argininium(1+)
  L-His = L-histidine zwitterion
  L-Lys = L-lysinium(1+)
PMID: 23169667
Leads on, in another pathway, to: histidine => urocanate + NH4+

Reaction 5: ADD1:ADD3 binds DMTN
Equation: DMTN + ADD1:ADD3 -> ADD1:ADD3:DMTN
Compartment: cytosol
Alpha-adducin (ADD1 aka ADDA) (Joshi et al. 1991) is a ubiquitously expressed, membrane-cytoskeletal protein that can promote the assembly of the spectrin-actin network. It is functional in a heterodimeric form, in complex with either a beta (ADD2 aka ADDB) (Khan et al. 2008) or a gamma (ADD3 aka ADDL) subunit (Citterio et al. 2003). Either complex is able to bind dematin (DMTN) (Azim et al. 1995), a membrane-cytoskeletal protein that can induce F-actin bundles formation and stabilization. It can also bind the erythrocyte membrane glucose transporter 1 (SLC2A1 aka GLUT1), and hence stabilise the spectrin-actin network to the erythrocytic plasma membrane (Khan et al. 2008).
Where:
  ADD1:ADD3 = complex of ADD3(2-706), ADD1
  ADD1:ADD3:DMTN = complex of DMTN, ADD1:ADD3
PMID: 18347014, 1840603, 12951058, 7615546

Reaction 6: CTNS cotransports CySS-, H+ from lysosomal lumen to cytosol
Equation: CySS- [lysosomal lumen] + H+ [lysosomal lumen] -> CySS- [cytosol] + H+ [cytosol]
Catalyst: CTNS [lysosomal membrane], L-cystine transmembrane transporter activity
Cystinosin (CTNS) is an integral lysosomal membrane protein which can transport L-cystine (CySS-, the oxidative product of two cysteine molecules linked via a disulfide bond) together with H+ out of lysosomes. CySS- is a component of hair, skin and nails. Defects in CTNS cause cystinosis, lysosomal storage-type diseases due to defective transport of CySS- across the lysosomal membrane (Town et al. 1998, Anikster et al. 1999; review Elmonem et al. 2016). Patients with cystinosis frequently exhibit blond hair and a fair complexion, suggesting an involvement in melanogenesis. Chiaverini et al. show CTNS is also localised to melanosomes. CTNS silencing led to a 75% reduction of melanin synthesis, caused by a degradation of tyrosinase (the enzyme responsible for melanin biosynthesis), thereby identifying a role for CTNS in melanogenesis (Chiaverini et al. 2012).
Where:
  CySS- = L-cystine zwitterion
PMID: 27102039, 22649030, 10571941, 9537412

Reaction 7: ANKH transports PPi from cytosol to extracellular region
Equation: PPi [cytosol] -> PPi [extracellular region]
Catalyst: ANKH [plasma membrane], phosphate transmembrane transporter activity
Progressive ankylosis protein homolog (ANKH) is a putative transmembrane pyrophosphate (PPi) transport channel protein found in osteoblasts of various bones. It mediates the transport of cytosolic PPi to the extracellular matrix. Abnormal transport of PPi is implicated in familial calcium pyrophosphate dihydrate deposition (CPPD) disease. There are two forms of CPPD disease: CCAL1 and CCAL2. Defects in ANKH can cause chondrocalcinosis (CCAL2; MIM:118600), a chronic condition in which PPi crystals deposit in the joint fluid, cartilage, and periarticular tissues and there is calcium deposition in articular cartilage (Pendleton et al. 2002, Williams et al. 2002, Williams et al. 2003). Defects in ANKH can also cause craniometaphyseal dysplasia, autosomal dominant (CMDD; MIM:123000), an osteochondrodysplasia characterised by progressive thickening and increased mineral density of craniofacial bones and abnormal modelling of metaphyses in long bones (Nurnberg et al. 2001, Reichenberger et al. 2001).
PMID: 12297989, 12297987, 11326272, 13130483, 11326338

Reaction 8: TUSC3 transports Mg2+ from extracellular region to cytosol
Equation: Mg2+ [extracellular region] -> Mg2+ [cytosol]
Catalyst: TUSC3(1-348) [plasma membrane], magnesium ion transmembrane transporter activity
Magnesium (Mg2+) is required for the catalytic activity of numerous metalloenzymes within a variety of subcellular organelles. Tumor suppressor candidate 3 (TUSC3) is expressed in most non-lymphoid cells and tissues and is an essential protein in Mg2+ uptake into cells (Zhou & Clapham 2009).
PMID: 19717468

Reaction 9: NIPAs transport Mg2+ from extracellular region to cytosol
Equation: Mg2+ [extracellular region] -> Mg2+ [cytosol]
Catalyst: NIPAs [plasma membrane], magnesium ion transmembrane transporter activity
Magnesium (Mg2+) is required for the catalytic activity of numerous metalloenzymes within a variety of subcellular organelles. Magnesium transporters NIPA1, 2, 3, 4 (NIPA1,2,3,4) and NIPA-like proteins 2 and 2 (NIPAL2 and 3) can act as Mg2+ transporters. They may also transport other divalent cations such as Fe2+, Mn2+ and Ba2+ but to a lesser extent than Mg2+. Human NIPA1 mediates Mg2+ uptake when expressed in Xenopus oocytes (Goytain et al. 2007). The other NIPA members are included as candidates based on NIPA1 function.
Where:
  NIPAs = any of NIPA1, NIPA2, NIPAL1, NIPAL2, NIPAL3, NIPAL4
PMID: 17166836

Reaction 10: CSN polymer binds CaPO4
Equation: CSN polymer + CaPO4 -> CSN polymer:CaPO4
Compartment: extracellular region
In milk, caseins (CSNs) interact with calcium phosphate (CaPO4), forming large stable colloidal particles called micelles. These micelles make it possible to maintain a supersaturated CaPO4 concentration in milk, providing the newborn with sufficient calcium phosphate for the mineralisation of calcified tissues. Human alpha-S1-casein (CSN1S1) is able to bind CaPO4 in milk. CSN1S1 forms a disulfide cross-linked heteropolymer with kappa-casein (CSN3), another CSN that is thought to stabilise micelle formation and thus preventing casein precipitation in milk (Brignon et al. 1985, Rasmussen et al. 1995, Johnson et al. 1995).
Where:
  CaPO4 = calcium phosphate
  CSN polymer:CaPO4 = complex of CSN polymer, CaPO4
PMID: 7619062, 4018271, 7749638

Reaction 11: AZGP1 binds PIP
Equation: PIP + AZGP1 -> AZGP1:PIP
Compartment: extracellular region
Zinc-alpha-2-glycoprotein (AZGP1) (Sanchez et al. 1997), a 41 kDa protein secreted in many bodily fluids, is thought to stimulate lipolysis and be the cause of the excessive fat loss seen in cancer cachexia (Russell et al. 2004). AZGP1 is able to bind prolactin-inducible protein (PIP) (Myal et al. 1991), another secreted protein overexpressed in certain breast cancers (Hassan et al. 2008, Debily et al. 2009).
Where:
  AZGP1:PIP = complex of PIP, AZGP1
PMID: 14984739, 9114041, 1955075, 19262752, 18930737

Reaction 12: MAGT1 transports Mg2+ from extracellular region to cytosol
Equation: Mg2+ [extracellular region] -> Mg2+ [cytosol]
Catalyst: MAGT1 [plasma membrane], magnesium ion transmembrane transporter activity
Magnesium (Mg2+) is required for the catalytic activity of numerous metalloenzymes within a variety of subcellular organelles. Magnesium transporter protein 1 (MAGT1) is ubiquitously expressed in all human tissues and is upregulated by low Mg2+ concentrations. It is an essential protein in Mg2+ uptake into cells (Zhou & Clapham 2009, Goytain & Quamme 2005).
PMID: 19717468, 15804357

Reaction 13: ADD1:ADD2 binds DMTN
Equation: DMTN + ADD1:ADD2 -> ADD1:ADD2:DMTN
Compartment: cytosol
Alpha-adducin (ADD1 aka ADDA) (Joshi et al. 1991) is a ubiquitously expressed, membrane-cytoskeletal protein that can promote the assembly of the spectrin-actin network. It is functional in a heterodimeric form, in complex with either a beta (ADD2 aka ADDB) (Khan et al. 2008) or a gamma (ADD3 aka ADDL) subunit (Citterio et al. 2003). Either complex is able to bind dematin (DMTN) (Azim et al. 1995), a membrane-cytoskeletal protein that can induce F-actin bundles formation and stabilization. It can also bind the erythrocyte membrane glucose transporter 1 (SLC2A1 aka GLUT1), and hence stabilise the spectrin-actin network to the erythrocytic plasma membrane (Khan et al. 2008).
Where:
  ADD1:ADD2 = complex of ADD2, ADD1
  ADD1:ADD2:DMTN = complex of DMTN, ADD1:ADD2
PMID: 18347014, 1840603, 12951058, 7615546

Participating genes (sub-pathways included) (27): ADD1, ADD2, ADD3, ANKH, AZGP1, CTNS, DMTN, LRRC8A, LRRC8B, LRRC8C, LRRC8D, LRRC8E, MAGT1, MMGT1, MRS2, NIPA1, NIPA2, NIPAL1, NIPAL2, NIPAL3, NIPAL4, PIP, RHAG, RHBG, RHCG, SLC66A1, TUSC3

Name of the pathway: Miscellaneous transport and binding events
Reactome R-HSA-5223345; GO: transmembrane transport (GO:0055085)

Parent pathway: Transport of small molecules
Sub-pathways:
- Rhesus glycoproteins mediate ammonium transport

This section contains known transport and binding events that as of yet cannot be placed in exisiting pathways (Purves 2001, He et al. 2009, Rees et al. 2009).
PMID: 19164095, 19234479